Organism: Homo sapiens

Regulation collected from pathway and interaction resources:
- GNB1 (Guanine nucleotide-binding protein G(I)/G(S)/G(T) subunit beta-1) inhibits [this gene product] [HINT, Lit-BM-17, SPIKE, Wang; PMID 15782186, 28437792, 29466332, 29726815, 30209400, 31080070, 31740855, 31915381, 32004469, 32047270, 32076264, 32193322, 32219215, 32296767, 32371397, 32690941, 32698187, 32724086, 32732395, 32807782, 32811827, 33027691, 33177239, 33264604, 33571431, 33571432, 33811074, 33858992, 33957078, 33961781, 34020960, 34083522, 34260945, 34433901, 34547628, 34711980, 34916631, 34937906, 35013280, 35271311, 35324283, 35333651, 35418677, 35418678, 35418679, 35672283, 35676276, 35687690, 35714614, 35858343, 35940204, 35940205, 35970999, 35982227, 36108005, 36385145, 36396650, 36563137, 36575181, 36593162, 36639690, 36721851, 36922591, 37001505, 37051308, 37148874, 37292845, 37327704, 37461561, 37478163, 37537379, 37737235, 37935376, 37935377, 37945893, 37973972, 38048360, 38062020, 38065938, 38182578, 38298116, 38335293, 38376112, 38418462, 38480881, 38603770, 38744983, 26186194, 16189514]
- GLP1R (Glucagon-like peptide 1 receptor) activates [this gene product] [HINT, KEGG, SIGNOR; PMID 26272612, 29466332, 31915381, 32690941, 32724086, 33027691, 33177239, 33957078, 34145245, 34260945, 34547628, 34937906, 35013280, 35217653, 38346960, 35065096]
- ADRB2 (Beta-2 adrenergic receptor) activates [this gene product] [BioGRID, CA1, HINT, KEGG, KEGG-MEDICUS, Lit-BM-17, SIGNOR, Wang; PMID 12036966, 6149763, 15782186, 31740855, 32655881, 38480881, 23798571, 14500986, 31160049]
- DRD1 (Dopamine receptor D1) activates [this gene product] [CA1, HINT, KEGG, KEGG-MEDICUS, SIGNOR, Wang; PMID 1832710, 2898118, 33571431, 33571432, 33750903, 35676276, 35687690, 31160049]
- GCGR (Glucagon receptor) activates [this gene product] [HINT, HPRD, KEGG, SIGNOR, Wang; PMID 1908089, 32193322, 32371397, 32732395, 35217653, 37001505, 37549266, 12626323]
- PTGIR (Prostacyclin receptor) activates [this gene product] [BioGRID, HINT, HPRD, KEGG, Lit-BM-17, SIGNOR; PMID 11895442, 16114876, 16352729, 16460020, 12488443, 38335293, 31160049]
- MC4R (Melanocortin receptor 4) activates [this gene product] [HINT, SIGNOR; PMID 33858992, 34433901, 34561620, 20371771, 22215617, 31160049]
- ADORA2A (Adenosine receptor A2a) activates [this gene product] [CA1, HINT, KEGG, SIGNOR, Wang; PMID 6162091, 8995267, 27462812, 29726815, 31160049]
- TSHR (Thyrotropin receptor) activates [this gene product] [HINT, HPRD, KEGG, KEGG-MEDICUS, NetPath, SIGNOR; PMID 35940204, 35940205, 9525885, 17891229, 25878058]
- ADCYAP1R1 (Pituitary adenylate cyclase-activating polypeptide type I receptor) activates [this gene product] [HINT, KEGG; PMID 32004469, 32047270, 32157248, 36385145]
- AVPR2 (Vasopressin V2 receptor) activates [this gene product] [HINT, HPRD, KEGG, KEGG-MEDICUS, SIGNOR; PMID 15782186, 34020960, 8621513, 31160049]
- [this gene product] (Neuroendocrine secretory protein 55) activates [this gene product] [HINT, HPRD, SPIKE, Wang; PMID 10598591, 17353931, 36170854, 7797570]
- [this gene product] (Protein ALEX) activates [this gene product] [HINT, HPRD, SPIKE, Wang; PMID 10598591, 17353931, 36170854, 7797570]
- [this gene product] (Guanine nucleotide-binding protein G(s) subunit alpha isoforms XLas) activates [this gene product] [HINT, HPRD, SPIKE, Wang; PMID 10598591, 17353931, 36170854, 7797570]
- HTR6 (5-hydroxytryptamine receptor 6) activates [this gene product] [HINT, HPRD, SIGNOR, Wang; PMID 11916537, 35714614, 37327704, 31160049]
- PTH1R (Parathyroid hormone/parathyroid hormone-related peptide receptor) activates [this gene product] [HINT, KEGG, KEGG-MEDICUS, SIGNOR; PMID 35932760, 37148874, 37286611, 28363951]
- ADORA2B (Adenosine receptor A2b) activates [this gene product] [HINT, SIGNOR, Wang; PMID 36563137, 36575181, 31160049]
- CCKAR (Cholecystokinin receptor type A) activates [this gene product] [HINT, SIGNOR; PMID 34086670, 35672283, 31160049]
- CRHR1 (Corticotropin-releasing hormone receptor 1) activates [this gene product] [HINT, HPRD, KEGG, KEGG-MEDICUS, SIGNOR; PMID 32004469, 10598591, 22869609]
- GPR119 (Glucose-dependent insulinotropic receptor) activates [this gene product] [HINT, KEGG, SIGNOR; PMID 35970999, 36396650, 31160049]
- GPR174 (Probable G protein-coupled receptor 174) activates [this gene product] [HINT, SIGNOR; PMID 37737235, 38048360, 31160049]
- HTR4 (5-hydroxytryptamine receptor 4) activates [this gene product] [CA1, HINT, KEGG, SIGNOR, Wang; PMID 2314390, 35714614, 31160049]
- PTGER2 (Prostaglandin E2 receptor EP2 subtype) activates [this gene product] [HINT, KEGG, SIGNOR; PMID 33811074, 16293724, 31160049]
- PTGER4 (Prostaglandin E2 receptor EP4 subtype) activates [this gene product] [HINT, SIGNOR; PMID 33264604, 37478163, 31160049]
- TACR1 (Substance-P receptor) activates [this gene product] [HINT, SIGNOR; PMID 34711980, 37973972, 31160049]
- ADRB3 (Beta-3 adrenergic receptor) activates [this gene product] [HPRD, KEGG, KEGG-MEDICUS, SIGNOR, Wang; PMID 8011597, 31160049]
- CALCRL (Calcitonin gene-related peptide type 1 receptor) activates [this gene product] [HINT, KEGG; PMID 30209400, 32296767]
- GHRHR (Growth hormone-releasing hormone receptor) activates [this gene product] [HINT, KEGG, KEGG-MEDICUS; PMID 33060564, 34599099]
- GIPR (Gastric inhibitory polypeptide receptor) activates [this gene product] [HINT, SIGNOR; PMID 35333651, 35065096]
- GNGT1 (Guanine nucleotide-binding protein G(T) subunit gamma-T1) inhibits [this gene product] [HINT, HPRD, Wang; PMID 15368366, 33961781]
- GNRHR (Gonadotropin-releasing hormone receptor) activates [this gene product] [KEGG, SIGNOR, SPIKE, Wang; PMID 31160049, 8386608]
- GPR161 (G protein-coupled receptor 161) activates [this gene product] [HINT, SIGNOR; PMID 37292845, 23332756]
- HRH2 (Histamine H2 receptor) activates [this gene product] [HINT, KEGG, SIGNOR, Wang; PMID 38418462, 31160049]
- HTR7 (5-hydroxytryptamine receptor 7) activates [this gene product] [HINT, SIGNOR, Wang; PMID 35714614, 31160049]
- MC1R (Melanocyte-stimulating hormone receptor) activates [this gene product] [KEGG, SIGNOR, Wang; PMID 20371771, 31160049]
- MC3R (Melanocortin receptor 3) activates [this gene product] [KEGG, SIGNOR; PMID 20371771, 22215617]
- MC5R (Melanocortin receptor 5) activates [this gene product] [SIGNOR; PMID 20371771, 31160049]
- OXTR (Oxytocin receptor) activates [this gene product] [KEGG, SIGNOR; PMID 30739093, 31160049]
- PTGDR (Prostaglandin D2 receptor) activates [this gene product] [HPRD, SIGNOR; PMID 12672054, 31160049]
- PTGFR (Prostaglandin F2-alpha receptor) activates [this gene product] [HINT, SIGNOR; PMID 38065938, 31160049]
- SCTR (Secretin receptor) activates [this gene product] [HINT, KEGG; PMID 32811827, 33008599]
- ADORA1 (Adenosine receptor A1) activates [this gene product] [HPRD, KEGG; PMID 10521440]
- ADRA1A (Alpha-1A adrenergic receptor) activates [this gene product] [SIGNOR; PMID 31160049]
- ADRA1B (Alpha-1B adrenergic receptor) activates [this gene product] [SIGNOR; PMID 31160049]
- ADRA1D (Alpha-1D adrenergic receptor) activates [this gene product] [SIGNOR; PMID 31160049]
- ADRB1 (Beta-1 adrenergic receptor) activates [this gene product] [KEGG, SIGNOR, Wang; PMID 31160049]
- ARRB1 (Beta-arrestin-1) activates [this gene product] [IntAct, Lit-BM-17, Wang; PMID 23353685]
- AVPR1A (Vasopressin V1a receptor) activates [this gene product] [SIGNOR; PMID 31160049]
- AVPR1B (Vasopressin V1b receptor) activates [this gene product] [SIGNOR; PMID 31160049]
- BDKRB1 (B1 bradykinin receptor) activates [this gene product] [SIGNOR; PMID 31160049]
- CCKBR (Gastrin/cholecystokinin type B receptor) activates [this gene product] [SIGNOR; PMID 31160049]
- DRD5 (Dopamine receptor D5) activates [this gene product] [SIGNOR, Wang; PMID 31160049]
- EDNRA (Endothelin-1 receptor) activates [this gene product] [SIGNOR, Wang; PMID 31160049]
- EDNRB (Endothelin receptor type B) activates [this gene product] [SIGNOR; PMID 31160049]
- F2RL1 (Proteinase-activated receptor 2) activates [this gene product] [SIGNOR; PMID 31160049]
- F2RL2 (Proteinase-activated receptor 3) activates [this gene product] [SIGNOR; PMID 31160049]
- F2RL3 (Proteinase-activated receptor 4) activates [this gene product] [SIGNOR; PMID 31160049]
- FFAR1 (Free fatty acid receptor 1) activates [this gene product] [SIGNOR; PMID 31160049]
- FFAR2 (Free fatty acid receptor 2) activates [this gene product] [SIGNOR; PMID 31160049]
- FFAR4 (Free fatty acid receptor 4) activates [this gene product] [SIGNOR; PMID 31160049]
- FZD3 (Frizzled-3) activates [this gene product] [HINT, Wang; PMID 38182578]
- FZD6 (Frizzled-6) activates [this gene product] [HINT, Wang; PMID 38182578]
- FZD7 (Frizzled-7) activates [this gene product] [SIGNOR; PMID 22944199]
- GHSR (Growth hormone secretagogue receptor type 1) activates [this gene product] [SIGNOR; PMID 31160049]
- GNAI1 (Guanine nucleotide-binding protein G(i) subunit alpha-1) inhibits [this gene product] [ACSN, Wang; PMID 10999941]
- GPER1 (G protein-coupled estrogen receptor 1) activates [this gene product] [KEGG, SIGNOR; PMID 10696571]
- GPR132 (Probable G protein-coupled receptor 132) activates [this gene product] [SIGNOR; PMID 31160049]
- GRM1 (Metabotropic glutamate receptor 1) activates [this gene product] [KEGG, SIGNOR; PMID 20055706]
- GRM2 (Metabotropic glutamate receptor 2) activates [this gene product] [SIGNOR; PMID 20055706]
- GRM3 (Metabotropic glutamate receptor 3) activates [this gene product] [SIGNOR; PMID 20055706]
- GRM4 (Metabotropic glutamate receptor 4) activates [this gene product] [SIGNOR; PMID 20055706]
- GRM5 (Metabotropic glutamate receptor 5) activates [this gene product] [SIGNOR; PMID 20055706]
- GRM6 (Metabotropic glutamate receptor 6) activates [this gene product] [SIGNOR; PMID 20055706]
- GRM7 (Metabotropic glutamate receptor 7) activates [this gene product] [SIGNOR; PMID 20055706]
- GRM8 (Metabotropic glutamate receptor 8) activates [this gene product] [SIGNOR; PMID 20055706]
- GRPR (Gastrin-releasing peptide receptor) activates [this gene product] [SIGNOR; PMID 31160049]
- HRH1 (Histamine H1 receptor) activates [this gene product] [SIGNOR; PMID 31160049]
- HTR1A (5-hydroxytryptamine receptor 1A) activates [this gene product] [CA1; PMID 2941565]
- LHCGR (Lutropin-choriogonadotropic hormone receptor) activates [this gene product] [HPRD, KEGG, KEGG-MEDICUS; PMID 10493819]
- LPAR2 (Lysophosphatidic acid receptor 2) activates [this gene product] [SIGNOR; PMID 31160049]
- LPAR4 (Lysophosphatidic acid receptor 4) activates [this gene product] [SIGNOR, Wang; PMID 31160049]
- LPAR6 (Lysophosphatidic acid receptor 6) activates [this gene product] [KEGG, SIGNOR; PMID 23182454]
- MC2R (Adrenocorticotropic hormone receptor) activates [this gene product] [KEGG, SIGNOR; PMID 20371771]
- MCHR1 (Melanin-concentrating hormone receptor 1) activates [this gene product] [SIGNOR; PMID 31160049]
- MCHR2 (Melanin-concentrating hormone receptor 2) activates [this gene product] [SIGNOR; PMID 31160049]
- MDM2 (E3 ubiquitin-protein ligase Mdm2) inhibits [this gene product] [SIGNOR; PMID 18948082]
- MRGPRX1 (Mas-related G protein-coupled receptor member X1) activates [this gene product] [SIGNOR; PMID 31160049]
- MRGPRX2 (Mas-related G protein-coupled receptor member X2) activates [this gene product] [SIGNOR; PMID 31160049]
- MYC (Myc proto-oncogene protein) inhibits [this gene product] [SPIKE; PMID 17093053]
- NMBR (Neuromedin-B receptor) activates [this gene product] [SIGNOR; PMID 31160049]
- OXGR1 (2-oxoglutarate receptor 1) activates [this gene product] [SIGNOR; PMID 31160049]
- P2RY1 (P2Y purinoceptor 1) activates [this gene product] [SIGNOR; PMID 31160049]
- P2RY11 (P2Y purinoceptor 11) activates [this gene product] [KEGG, SIGNOR; PMID 31160049]
- P2RY2 (P2Y purinoceptor 2) activates [this gene product] [SIGNOR; PMID 31160049]
- P2RY6 (P2Y purinoceptor 6) activates [this gene product] [SIGNOR; PMID 31160049]
- PTAFR (Platelet-activating factor receptor) activates [this gene product] [SIGNOR; PMID 31160049]
- PTGER1 (Prostaglandin E2 receptor EP1 subtype) activates [this gene product] [SIGNOR, Wang; PMID 31160049]
- S1PR3 (Sphingosine 1-phosphate receptor 3) activates [this gene product] [SIGNOR; PMID 31160049]
- TACR3 (Neuromedin-K receptor) activates [this gene product] [SIGNOR; PMID 31160049]
- UTS2R (Urotensin-2 receptor) activates [this gene product] [SIGNOR; PMID 31160049]
- Signalling regulators without a cited paper, each activates [this gene product]: ARRB2, BFAR, CD44, DUSP2, NR1H4, OPN4, OPRM1, PSMG1, SPAG11A, SPAG11B [KEGG]; CHRM1, CHRM3, CHRM5, ESR1, ESR2, GCG, GRK4, HTR5A, IL1A, PRKACB, PRKACG, PRKAR1A, PRKAR1B, PRKAR2A, PRKAR2B, PRKCA, PRKCB, WNT11, WNT4, WNT5A, WNT6 [Wang]; CRHR2, MC2R+MRAP [KEGG-MEDICUS]; FSHR [KEGG, KEGG-MEDICUS]
- Signalling regulators without a cited paper, each inhibits [this gene product]: GNAZ [Wang]; PITX2 [Cui2007, Wang]
- AR (Androgen receptor) regulates transcription of [this gene product] [HTRIdb; PMID 20610535]
- FOXP3 (Forkhead box protein P3) regulates transcription of [this gene product] [HTRIdb; PMID 20554955]
- GATA1 (Erythroid transcription factor) induces transcription of [this gene product] [GEREDB, TRRUST, DoRothEA confidence D; PMID 11418466]
- RUNX2 (Runt-related transcription factor 2) induces transcription of [this gene product] [ExTRI, NTNU.Curated; PMID 16442859]
- YY1 (Transcriptional repressor protein YY1) induces transcription of [this gene product] [ENCODE-distal, ReMap, TRRUST, DoRothEA confidence B; PMID 18458536]
- Transcription factors without a cited paper, each regulates transcription of [this gene product]: E2F2 [HOCOMOCO, RegNetwork, TRED, DoRothEA confidence C]; E2F4 [JASPAR, PAZAR, RegNetwork, TRED, DoRothEA confidence A]
- Small molecules without a cited paper, each acts on [this gene product]: 3385 [CancerDrugsDB]
- Binding partners, no direction known: [this gene product] [HINT, HPRD; PMID 10598591, 17353931, 36170854, 7797570]; NUCB1 [HINT, HPRD; PMID 9647645]; RGS2 [HPRD, SPIKE; PMID 9794454, 16189514]; RIC8B [HINT, HPRD, Lit-BM-17; PMID 12652642, 33961781]; TTC1 [HPRD, InnateDB, SPIKE; PMID 12748287, 16189514]

Intercellular roles and location: adhesion, cell adhesion, extracellular, intracellular, plasma membrane, receptor, secreted, transmembrane
SIGNOR pathways: GLP-1 and GIP receptor signaling in PDAC; GPCR_CRC; GPCR_HCC; Glutamatergic synapse; Oxytocin signaling; Thyroid Hormone Metabolism; WNT Signaling
NetPath pathways: Corticotropin-releasing hormone (CRH); Ghrelin; Thyroid-stimulating hormone (TSH)

Target: GNAS
Identifier: P63092
Protein name: Guanine nucleotide-binding protein G(s) subunit alpha isoforms short